# Pyruvate kinase (gene PKM2, UniProt A5D984, BMDBP00497)

Organism: Bos taurus
Type: enzyme
General function: Carbohydrate transport and metabolism

## Associated metabolites
Pyruvic acid; Phosphoenolpyruvic acid; Magnesium; Potassium; ADP

## Pathways
Carbohydrate degradation; Glycolysis (SMP0087222); Pyruvate from D-glyceraldehyde 3-phosphate: step 5/5